Pathway: sulfur metabolism
Organism: Drosophila melanogaster (Fruit fly)

Class: Energy metabolism

Member: Sulfite oxidase, mitochondrial, gene shop, UniProt Q9VWP4, EC 1.8.3.1
  sulfite + O2 + H2O = sulfate + H2O2 [RHEA:24600] PMID:30158546
  Cofactors: heme b, Mo-molybdopterin
  Location: Mitochondrion intermembrane space
  Function: Required in ensheathing glial cells for normal larval locomotion. Oxidizes sulfite which is required to maintain glutamate homeostasis and as a consequence, neuronal network function.
  Evidence for the pathway: experimental (PMID:30158546)
